Curated chemical-gene interactions, Comparative Toxicogenomics Database
Organism: Homo sapiens

Interactions in context:
- the compound inhibits the reaction [Acrolein results in increased activity of MMP14 protein] (PMID 19661247)

Compound: hexaarginine amide (MeSH C492739)
